# The GSH-induced LITAF Domain Protein (GILP) Family (TC 9.B.230)

Transporter Classification Database family. Class 9: Incompletely Characterized Transport Systems; subclass 9.B: Putative transport proteins. 4 transport systems.

9.B.230.1.1  The GSH-induced LITAF domain protein, GILP, of 134 aas and 2 TMSs. Acts as a membrane anchor, bringing other regulators of programmed cell death (PCD) to the plasma membrane. It negatively regulates hypersensitive cell death (He et al. 2011). The LITAF domain in GILP localizes in the plasma membrane, interacts with the LSD1 protein, and is involved in negatively regulating PCD.
Example: GILP of Arabidopsis thaliana (Mouse-ear cress)
Protein: GILP (Q94CD4) - GSH-induced LITAF domain protein - Arabidopsis thaliana (Mouse-ear cress) - 1 TMS - Cell membrane / Peripheral membrane protein / Cytoplasmic side

9.B.230.1.2  Uncharacterized protein of 153 aas and 1 TMS.
Example: UP of Aspergillus niger
Protein: G3XN47 - Uncharacterized protein - Aspergillus niger (strain ATCC 1015 / CBS 113.46 / FGSC A1144 / LSHB Ac4 / NCTC 3858a / NRRL 328 / USDA 3528.7) - 1 TMS

9.B.230.1.3  Lipopolysaccharide-induced tumor necrosis factor-alpha factor homolog, GILP, of 134 aas and 1 TMS.
Example: GILP of Anoplopoma fimbria (Sablefish)
Protein: C3KJK3 - Lipopolysaccharide-induced tumor necrosis factor-alpha factor homolog - Anoplopoma fimbria (Sablefish)

9.B.230.1.4  Uncharacterized protein of 205 aas and 1 TMS.
Example: UP of Coprinopsis cinerea (Inky cap fungus) (Hormographiella aspergillata)
Protein: D6RJM9 - Uncharacterized protein - Coprinopsis cinerea (strain Okayama-7 / 130 / ATCC MYA-4618 / FGSC 9003) (Inky cap fungus) - 1 TMS